Mitomycin C biosynthesis: steps and enzymes across species

Class: Antibiotic biosynthesis. Curated in 1 organisms.

Members:
- Sulfate adenylyltransferase subunit 2 (EC 2.7.7.4), 1 protein: sulfate + ATP + H(+) = adenosine 5'-phosphosulfate + diphosphate
